Cyclopentolate
KEGG compound C06932

Properties
- Formula: C17H25NO3
- Exact mass: 291.1834
- Mol weight: 291.3853

Comment
- Same as: D07759

Cross-references
- CAS: 512-15-2
- PubChem: 9149
- ChEBI: 4024
- NIKKAJI: J6.274J
